Pathway figure: LINC00520 suppresses EGFR expression and inactivates the PI3K/Akt signaling pathway, thereby suppressing cSCC migration, invasion and metastasis
Paper: Long noncoding RNA LINC00520 prevents the progression of cutaneous squamous cell carcinoma through the inactivation of the PI3K/Akt signaling pathway by downregulating EGFR. Xue-Ling Mei, et al. Chin Med J (Engl). 2019 Feb;132(4):454-465. PMC6595718, F8

Caption: LINC00520 suppresses EGFR expression and inactivates the PI3K/Akt signaling pathway, thereby suppressing cSCC migration, invasion and metastasis. cSCC: Cutaneous squamous cell carcinoma; EGFR: Epidermal growth factor receptor; LINC00520: Long intergenic nonprotein coding RNA 520; PI3K/Akt: Phosphoinositide 3-kinase/protein kinase B.
